Causal activity model. Organism: Mus musculus.

1. G protein-coupled receptor activity, enabled by Ffar2 [PMID 26075576]
   occurs in: plasma membrane [PMID 26075576]
   part of: phospholipase C-activating G protein-coupled receptor signaling pathway [PMID 26075576]
   small-molecule activator (+): acetate [PMID 26075576]
   directly positively regulates (+) step 3 (Gnaq G protein activity) [PMID 26075576]; step 2 (Gna11 G protein activity) [PMID 26075576]
2. G protein activity, enabled by Gna11 [PMID 26075576]
   occurs in: plasma membrane
   part of: phospholipase C-activating G protein-coupled receptor signaling pathway [PMID 26075576]
   directly positively regulates (+) step 4 (Plcb1 phosphatidylinositol-4,5-bisphosphate phospholipase C activity) [PMID 26075576]
3. G protein activity, enabled by Gnaq [PMID 26075576]
   occurs in: plasma membrane
   part of: phospholipase C-activating G protein-coupled receptor signaling pathway [PMID 26075576]
   directly positively regulates (+) step 4 (Plcb1 phosphatidylinositol-4,5-bisphosphate phospholipase C activity) [PMID 26075576]
4. phosphatidylinositol-4,5-bisphosphate phospholipase C activity, enabled by Plcb1 [PMID 9762362]
   occurs in: plasma membrane
   output: 1D-myo-inositol 1,4,5-trisphosphate(6-)
   part of: phospholipase C-activating G protein-coupled receptor signaling pathway [PMID 26075576]
   directly positively regulates (+) step 5 (Itpr1 inositol 1,4,5-trisphosphate-gated calcium channel activity) [PMID 26075576]
5. inositol 1,4,5-trisphosphate-gated calcium channel activity, enabled by Itpr1 [PMID 10570150]
   part of: phospholipase C-activating G protein-coupled receptor signaling pathway [PMID 26075576]
   small-molecule activator (+): 1D-myo-inositol 1,4,5-trisphosphate(6-)
6. phospholipase C-activating G protein-coupled receptor signaling pathway
   occurs in: type B pancreatic cell [PMID 26075576]
   positively regulates (+) step 7 (insulin secretion) [PMID 26075576]
7. insulin secretion
   occurs in: type B pancreatic cell [PMID 26075576]

Gene products: Ffar2, Gna11, Gnaq, Itpr1, Plcb1

Model: Positive regulation of insulin secretion 11 (Mouse)